Relations of Homo sapiens Glyceric acid 1,3-biphosphate in PathBank, through Pathway Commons
These relations were computed from reaction records, so a cited paper may support only one of the underlying steps.

Glyceric acid 1,3-biphosphate is used to produce ATP.
Glyceric acid 1,3-biphosphate reacts with ADP.